pathway: Alanine, aspartate and glutamate metabolism

ModelSEED model template for human. Each reaction is followed by the functional roles that bring it into a model.

H2O + L-Glutamine => NH3 + L-Glutamate (rxn00189; conditional)
  requires: Glutaminase (EC 3.5.1.2) OR Glutamine amidotransferase chain of NAD synthetase OR asparagine synthase (glutamine-hydrolysing) (EC 6.3.5.4)
L-Glutamate + H+ => CO2 + GABA (rxn00194; conditional)
  requires: Glutamate decarboxylase, mammalian 65 kDa isoform (EC 4.1.1.15) OR Glutamate decarboxylase (EC 4.1.1.15) OR Glutamate decarboxylase, eukaryotic type (EC 4.1.1.15)
2-Oxoglutarate + GABA <=> L-Glutamate + 4-Oxobutanoate (rxn01204; conditional)
  requires: Gamma-aminobutyrate:alpha-ketoglutarate aminotransferase (EC 2.6.1.19)
H2O + NAD + 4-Oxobutanoate => NADH + Succinate + 2 H+ (rxn00508; conditional)
  requires: Succinate-semialdehyde dehydrogenase [NAD] (EC 1.2.1.24)
H2O + 2 H+ + N-Carbamoyl-L-aspartate <=> CO2 + NH3 + L-Aspartate (rxn00341; conditional)
2-Oxoglutarate + L-Aspartate <=> L-Glutamate + Oxaloacetate (rxn00260; conditional)
  requires: Aspartate aminotransferase (EC 2.6.1.1)
Oxaloacetate + L-Alanine <=> Pyruvate + L-Aspartate (rxn00282; conditional)
H2O + O2 + L-Aspartate => NH3 + H2O2 + Oxaloacetate (rxn00262; conditional)
  requires: L-aspartate oxidase (EC 1.4.3.16) OR L-amino-acid oxidase (EC 1.4.3.2)
2 H2O + NAD + 1-Pyrroline-5-carboxylate <=> NADH + L-Glutamate + H+ (rxn00503; conditional)
  requires: Succinyl-CoA ligase [GDP-forming] alpha chain (EC 6.2.1.4) OR Delta-1-pyrroline-5-carboxylate dehydrogenase (EC 1.5.1.12)
2-Oxoglutarate + L-Alanine <=> Pyruvate + L-Glutamate (rxn00191; conditional)
  requires: Glutamate-pyruvate aminotransferase (EC 2.6.1.2)
Pyruvate + L-Glutamine <=> L-Alanine + 2-Oxoglutaramate (rxn00415; conditional)
H2O + 2-Oxoglutaramate <=> NH3 + 2-Oxoglutarate (rxn00200; conditional)
2 H2O + NADP + 1-Pyrroline-5-carboxylate <=> NADPH + L-Glutamate + H+ (rxn00504; conditional)
H2O + ATP + L-Aspartate + L-Glutamine => PPi + AMP + L-Glutamate + H+ + L-Asparagine (rxn00416; conditional)
  requires: Asparagine synthetase [glutamine-hydrolyzing] (EC 6.3.5.4) OR asparagine synthase (glutamine-hydrolysing) (EC 6.3.5.4)
H2O + L-Asparagine => NH3 + L-Aspartate (rxn00342; conditional)
  requires: L-asparaginase (EC 3.5.1.1)
L-Aspartate + H+ <=> CO2 + L-Alanine (rxn00279; conditional)
L-Alanine + Glyoxalate <=> Pyruvate + Glycine (rxn00272; conditional)
  requires: L-alanine:glyoxylate aminotransferase (EC 2.6.1.44) AND Serine--pyruvate aminotransferase (EC 2.6.1.51)
Pyruvate + GABA <=> L-Alanine + 4-Oxobutanoate (rxn24212; gapfilling)
H2O + NAD + L-Alanine <=> NADH + NH3 + Pyruvate + H+ (rxn00278; conditional)
  requires: Alanine dehydrogenase (EC 1.4.1.1)
H2O + L-Glutamine + PRPP => PPi + L-Glutamate + 5-Phosphoribosylamine (rxn00790; conditional)
  requires: Amidophosphoribosyltransferase (EC 2.4.2.14)
H2O + 2-Oxosuccinamate <=> NH3 + Oxaloacetate (rxn00254; conditional)
H2O + O2 + D-Aspartate <=> NH3 + H2O2 + Oxaloacetate (rxn00263; conditional)
ATP + NH3 + L-Aspartate => PPi + AMP + H+ + L-Asparagine (rxn00340; conditional)
  requires: Aspartate--ammonia ligase (EC 6.3.1.1) OR asparagine synthase (glutamine-hydrolysing) (EC 6.3.5.4)
L-Asparagine + 2-Oxo acid <=> 2-Oxosuccinamate + L-Amino acid (rxn05984; conditional)
Acetyl-CoA + L-Aspartate <=> CoA + H+ + N-Acetyl-L-aspartate (rxn00344; conditional)
H2O + N-Acetyl-L-aspartate <=> Acetate + L-Aspartate (rxn00345; conditional)
L-Aspartate <=> NH3 + Fumarate (rxn00347; conditional)
  requires: Aspartate ammonia-lyase (EC 4.3.1.1)
Adenylosuccinate <=> AMP + Fumarate (rxn00800; conditional)
  requires: Adenylosuccinate lyase (EC 4.3.2.2) OR adenylosuccinate lyase (EC 4.3.2.2)
L-Argininosuccinate <=> L-Arginine + Fumarate (rxn00802; conditional)
  requires: Argininosuccinate lyase (EC 4.3.2.1)
L-Aspartate <=> D-Aspartate (rxn00348; conditional)
H2O + NADP + 4-Oxobutanoate => NADPH + Succinate + 2 H+ (rxn00509; conditional)
  requires: Succinate-semialdehyde dehydrogenase [NADP+] (EC 1.2.1.16)
GTP + L-Aspartate + IMP => Phosphate + GDP + 2 H+ + Adenylosuccinate (rxn00838; conditional)
  requires: Adenylosuccinate synthetase (EC 6.3.4.4)
ATP + L-Aspartate + Citrulline <=> PPi + AMP + H+ + L-Argininosuccinate (rxn01434; conditional)
  requires: Argininosuccinate synthase (EC 6.3.4.5)